Reaction: H2O + Gly-His <-> Glycine + Histidine (SABIO-RK)

Lactococcus lactis subsp. cremoris: Dipeptidases (EC 3.4.13), pepV (Q84BV1). Source: Characterization and kinetic analysis of enzyme-substrate recognition by three recombinant lactococcal PepVs (PMID 16962986).
  - Gly-His + H2O => Histidine + Glycine; rate law Michaelis-Menten; recombinant; pH 7.5, 37 °C; kcat 132 ± 10 s^-1, Km(Gly-His) 0.00976 ± 0.00138 M, kcat/Km(Gly-His) 1.35e+04 M^-1 s^-1
Lactococcus lactis subsp. hordniae: Dipeptidases (EC 3.4.13), pepV (Q84BU9). Source: Characterization and kinetic analysis of enzyme-substrate recognition by three recombinant lactococcal PepVs (PMID 16962986).
  - H2O + Gly-His => Histidine + Glycine; rate law Michaelis-Menten; recombinant; pH 7.5, 37 °C; Km(Gly-His) 0.00931 ± 0.00046 M, kcat/Km(Gly-His) 1.79e+04 M^-1 s^-1, kcat 167 ± 4 s^-1
Lactococcus lactis subsp. lactis bv. Diacetylactis: Dipeptidases (EC 3.4.13), pepV (Q83U23). Source: Characterization and kinetic analysis of enzyme-substrate recognition by three recombinant lactococcal PepVs (PMID 16962986).
  - H2O + Gly-His => Glycine + Histidine; rate law Michaelis-Menten; recombinant; pH 7.5, 37 °C; kcat 131 ± 3 s^-1, kcat/Km(Gly-His) 1.74e+04 M^-1 s^-1, Km(Gly-His) 0.00754 ± 0.00041 M